Binding of antagonist, PPAR alpha
Key event 998, AOP-Wiki

Level of organisation: Molecular
Cell type: eukaryotic cell
Component: process receptor antagonist activity (GO:0048019), object peroxisome proliferator-activated receptor alpha (PR:000013056), action increased
Downstream events: stabilization, PPAR alpha co-repressor
Taxa (evidence): human (high), Saccharomyces cerevisiae (high)
Life stages: Not Otherwise Specified
Sex: Unspecific

Part of:
- Antagonist binding to PPARα leading to body-weight loss (AOP 6, as molecular initiating event)

How it works:
Binding of molecules to peroxisome proliferator-activated receptor α (PPARα) can cause either agonistic or antagonistic signaling depending on molecular structure (Xu et al 2001, Xu et al 2002). Certain molecules that can bind to the PPARα ligand binding domain have been observed to cause conformational changes that induce increased affinity to co-repressors which decrease PPARα nuclear signaling (Xu et al 2002). Binding of co-repressors such as the silencing mediator for retinoid and thyroid hormone receptors (SMRT) and nuclear receptor co-repressor (N-CoR) to PPARα is reinforced by the antagonist, which blocks the AF-2 helix from adopting the active conformation, as demonstrated in x-ray crystallography results presented in Xu et al (2002). Thus, molecules that bind to PPARα that can enhance co-repressor binding act as PPARα antagonists.

How it is measured or detected:
In Xu et al (2002), X-ray crystallography was used to characterize the suppressed PPARα signaling complex (PPARα / GW6471 / SMRT) and was compared against the activated PPARα complex which included binding of PPARα with the agonist GW409544 and the co-activator, steroid receptor coactivator-1 (SRC-1). For simple PPARα binding assessment, competitive binding assays are availables, however these must be coupled with nuclear signaling activation / inhibition assays to determine if chemicals are agonists or antagonists.

Taxonomic applicability:
The fundamental mechanics for nuclear receptor binding as well as demonstration of co-repressor recruitment have been observed to be conserved when comparing humans and yeast (Nagy et al 1999). PPARα has been cloned from frogs, rats, guinea pigs, and humans where the DNA-binding domain has been shown to be identical across species, however the ligand binding domain has exhibited lower homology, likely adapted to differences in dietary ligands among species (Willson et al 2000). Overall, there is evidence for fairly conserved taxonomic applicability across vertebrates, though care should be given when extrapolating across species.

References:
Nagy L, Kao H-Y, Love JD, Li C, Banayo E, Gooch JT, Krishna V, Chatterjee K, Evans RM, Schwabe JWR: Mechanism of corepressor binding and release from nuclear hormone receptors. Genes Dev 1999, 13(24):3209-3216.
Xu HE, Lambert MH, Montana VG, Plunket KD, Moore LB, Collins JL, Oplinger JA, Kliewer SA, Gampe RT, McKee DD et al: Structural determinants of ligand binding selectivity between the peroxisome proliferator-activated receptors. Proceedings of the National Academy of Sciences 2001, 98(24):13919-13924.
Wilbanks, M., Gust, K.A., Atwa, S., Sunesara, I., Johnson, D., Ang, C.Y., Meyer., S.A., and Perkins, E.J. 2014. Validation of a genomics-based hypothetical adverse outcome pathway: 2,4-dinitrotoluene perturbs PPAR signaling thus impairing energy metabolism and exercise endurance. Toxicological Sciences. 141(1):44-58.
Willson TM, Brown PJ, Sternbach DD, Henke BR: The PPARs:  From Orphan Receptors to Drug Discovery. J Med Chem 2000, 43(4):527-550.
Xu HE, Stanley TB, Montana VG, Lambert MH, Shearer BG, Cobb JE, McKee DD, Galardi CM, Plunket KD, Nolte RT et al: Structural basis for antagonist-mediated recruitment of nuclear co-repressors by PPAR[alpha]. Nature 2002, 415(6873):813-817.